tryptoquivaline
Bos taurus, Comparative Toxicogenomics Database, MeSH C010522

Interactions in context:
- tryptoquivaline inhibits the reaction [ABCG2 protein results in increased transport of 2-amino-1-methyl-6-phenylimidazo(4,5-b)pyridine] (PMID 23652544)

Effects on cell and tissue processes:
- tryptoquivaline inhibits the reaction [ABCG2 protein results in increased transport], in Kidney, Cell Line (PMID 23652544)
